A KEGG ortholog group

Functional classification
* KEGG Orthology (KO) > Brite Hierarchies > Protein families: metabolism > Peptidases and inhibitors
* Peptidases and inhibitors > Metallo peptidases > Family M42: glutamyl aminopeptidase family

Name of this ortholog: putative aminopeptidase
KEGG ortholog K20609
Symbol: sgcX
EC: 3.4.11.-

Genes in model organisms
* Escherichia coli K-12 MG1655: sgcX

Cross-references
* COG: COG1363
